Organism: Homo sapiens

Regulation collected from pathway and interaction resources:
1. Signalling regulators without a cited paper, each activates [this gene product]: RCC1 [Wang]
2. AR (Androgen receptor) regulates transcription of [this gene product] [HTRIdb; PMID 20610535]
3. EGR1 (Early growth response protein 1) regulates transcription of [this gene product] [ENCODE-proximal, JASPAR, PAZAR, DoRothEA confidence C; PMID 20690147]
4. Binding partners, no direction known: BECN1 [SPIKE; PMID 20562859]; NUP205 [HINT, Wang; PMID 26496610, 35679397]; NUP43 [HINT, Wang; PMID 26391640, 26416747, 26496610, 33961781, 34646014, 35679397]; NUP85 [HINT, IntAct, Wang; PMID 26391640, 26416747, 26496610, 34646014, 35679397]; RANBP2 [HINT, Wang; PMID 26496610, 35679397]; SEC13 [HINT, IntAct, Lit-BM-17; PMID 26496610, 27194810, 33961781, 35271311, 26186194]

Intercellular roles and location: intracellular

Target: SEH1L
Identifier: Q96EE3
Protein name: Nucleoporin SEH1